Enzyme: EPHA5
Organism: Homo sapiens
Modification: phosphorylation
Protein name: Ephrin type-A receptor 5

Substrates and sites (the sources may list a subunit or partner of the modifying enzyme):
1. GLO1: Tyr136 [SIGNOR; PMID 34838714]